Pathway figure: Oxidative Stress–Microbiota–Epigenetics Crosstalk: A Missing Link Between Cognition and Social Behavior in Metabolic and Neuropsychiatric Disorders
Paper: Oxidative Stress–Microbiota–Epigenetics Crosstalk: A Missing Link Between Cognition and Social Behavior in Metabolic and Neuropsychiatric Disorders. Farzad Ashrafi, et al. Cells. 2026 Jan;15(1). PMC12784949, F1

Caption: Schematic representation of the proposed pathway through which oxidative stress (OS) induces gut dysbiosis, alters epigenetic programming, and promotes the emergence and progression of cognitive and social deficits
